SERPINE1-PLAU complex
Homo sapiens, CORUM

PAI-1 forms a complex with the active form of human u-PA (PLAU). Pro-uPA does not react with PAI1. (PMID:3086313)

Synonyms: PAI-1-uPA complex
Functions: negative regulation of plasminogen activation; negative regulation of fibrinolysis
Cell line: HT-1080 cells; blood platelets
Purification: affinity chromatography technology
Reference: PMID 3086313

Subunits (2):
- PLAU (plasminogen activator, urokinase): Urokinase-type plasminogen activator
- SERPINE1 (serpin family E member 1): Plasminogen activator inhibitor 1
